MNXR201735: reaction in the MetaNetX namespace

Reaction: L-threonyl-[protein] + NAD(+) = O-(ADP-D-ribosyl)-L-threonyl-[protein] + nicotinamide
Not balanced or not checked.

The same reaction in each source database:
- Rhea 72463: L-threonyl-[protein] + NAD(+) = O-(ADP-D-ribosyl)-L-threonyl-[protein] + nicotinamide + H(+)
